3-hydroxyphloretin
Homo sapiens, Comparative Toxicogenomics Database, MeSH C521865

Effects on cell and tissue processes:
- 3-hydroxyphloretin results in decreased cellular metabolic process, in A549 Cells (PMID 26633321)
- 3-hydroxyphloretin results in decreased cellular metabolic process, in Liver, Cell Line, Tumor (PMID 26633321)
- 3-hydroxyphloretin results in decreased cellular metabolic process, in HT29 Cells (PMID 26633321)
